Air Pollutants (part 23 of 72)
Homo sapiens, Comparative Toxicogenomics Database, MeSH D000393

- [Air Pollutants results in increased abundance of Ozone] which affects the expression of GALNT10 mRNA (PMID 35430440)
- [Air Pollutants results in increased abundance of Particulate Matter] which results in decreased expression of GALNT15 mRNA (PMID 38156290)
- [Air Pollutants results in increased abundance of [Acrolein co-treated with methacrylaldehyde co-treated with alpha-pinene co-treated with Ozone]] which results in increased expression of GALNT2 mRNA (PMID 32699268)
- [Air Pollutants results in increased abundance of Particulate Matter] which results in decreased expression of GALNT2 mRNA (PMID 38156290)
- [Air Pollutants results in increased abundance of Particulate Matter analog] which results in increased expression of GALNT5 mRNA (PMID 38156290)
- [Air Pollutants results in increased abundance of Particulate Matter] which results in increased expression of GALNT5 mRNA (PMID 38156290)
- [Air Pollutants results in increased abundance of Ozone] which affects the expression of GALNT6 mRNA (PMID 35430440)
- [Air Pollutants results in increased abundance of Particulate Matter] which results in decreased expression of GALNT7 mRNA (PMID 37586242)
- [Smoke results in increased abundance of Air Pollutants] which results in increased expression of GALNT7 mRNA (PMID 38245732)
- [Air Pollutants results in increased abundance of Particulate Matter] which results in increased expression of GALNT9 mRNA (PMID 37586242)
- [Air Pollutants results in increased abundance of Particulate Matter] which results in increased expression of GALR2 mRNA (PMID 37586242)
- [Air Pollutants results in increased abundance of Particulate Matter analog] which results in decreased expression of GAMT mRNA (PMID 38156290)
- [Air Pollutants results in increased abundance of Particulate Matter] which results in decreased expression of GAMT mRNA (PMID 38156290)
- [Air Pollutants results in increased abundance of [Acrolein co-treated with methacrylaldehyde co-treated with alpha-pinene co-treated with Ozone]] which results in increased oxidation of GANAB mRNA (PMID 32699268)
- [[Coal results in increased abundance of Smoke] which results in increased abundance of Air Pollutants] which results in decreased expression of GANC mRNA (PMID 26468118)
- [Air Pollutants results in increased abundance of Ozone] which affects the expression of GAPT mRNA (PMID 35430440)
- [Air Pollutants results in increased abundance of [Acrolein co-treated with methacrylaldehyde co-treated with alpha-pinene co-treated with Ozone]] which results in increased oxidation of GAPVD1 mRNA (PMID 32699268)
- [Air Pollutants results in increased abundance of Particulate Matter] which results in decreased expression of GAR1 mRNA (PMID 37586242)
- [Air Pollutants results in increased abundance of Particulate Matter analog] which results in increased expression of GAREM2 mRNA (PMID 38156290)
- [Air Pollutants results in increased abundance of Particulate Matter] which results in increased expression of GAREM2 mRNA (PMID 38156290)
- [Air Pollutants results in increased abundance of [Acrolein co-treated with methacrylaldehyde co-treated with alpha-pinene co-treated with Ozone]] which results in increased oxidation of GARNL3 mRNA (PMID 32699268)
- [Air Pollutants results in increased abundance of Particulate Matter] which results in decreased expression of GARRE1 mRNA (PMID 37586242)
- [Air Pollutants results in increased abundance of Particulate Matter analog] which results in increased expression of GARS1 mRNA (PMID 38156290)
- [Air Pollutants results in increased abundance of Particulate Matter] which results in increased expression of GARS1 mRNA (PMID 38156290)
- [Air Pollutants results in increased abundance of Ozone] which affects the expression of GART mRNA (PMID 35430440)
- [Air Pollutants results in increased abundance of Particulate Matter analog] which results in decreased expression of GAS1 mRNA (PMID 38156290)
- [Air Pollutants results in increased abundance of Particulate Matter] which results in decreased expression of GAS1 mRNA (PMID 38156290)
- [Air Pollutants results in increased abundance of Particulate Matter analog] which results in decreased expression of GAS1RR mRNA (PMID 38156290)
- [Air Pollutants results in increased abundance of Particulate Matter] which results in decreased expression of GAS1RR mRNA (PMID 38156290)
- [Air Pollutants results in increased abundance of Particulate Matter analog] which results in decreased expression of GAS2L1 mRNA (PMID 38156290)
- [Air Pollutants results in increased abundance of Particulate Matter] which results in decreased expression of GAS2L1 mRNA (PMID 38156290)
- [Smoke results in increased abundance of Air Pollutants] which results in increased expression of GAS2L2 mRNA (PMID 38245732)
- [Air Pollutants results in increased abundance of Particulate Matter] which results in decreased expression of GAS2L3 mRNA (PMID 37586242)
- [Air Pollutants results in increased abundance of Particulate Matter analog] which results in increased expression of GAS5 mRNA (PMID 38156290)
- [Air Pollutants results in increased abundance of Particulate Matter] which results in increased expression of GAS5 mRNA (PMID 38156290)
- [Smoke results in increased abundance of Air Pollutants] which results in decreased expression of GAS5 mRNA (PMID 38245732)
- [Air Pollutants results in increased abundance of [Acrolein co-treated with methacrylaldehyde co-treated with alpha-pinene co-treated with Ozone]] which results in increased expression of GAS6 mRNA (PMID 32699268)
- [Air Pollutants results in increased abundance of Particulate Matter analog] which results in decreased expression of GAS6 mRNA (PMID 38156290)
- [Air Pollutants results in increased abundance of Particulate Matter] which results in decreased expression of GAS6 mRNA (PMID 38156290)
- [Air Pollutants results in increased abundance of Particulate Matter] which results in decreased expression of GAS6-DT mRNA (PMID 38156290)
- [Air Pollutants results in increased abundance of Particulate Matter] which results in decreased expression of GAS8-AS1 mRNA (PMID 38200189)
- [Air Pollutants results in increased abundance of Particulate Matter] which results in increased expression of GASK1A mRNA (PMID 37586242)
- [Air Pollutants results in increased abundance of Particulate Matter] which results in decreased expression of GASK1B mRNA (PMID 37586242)
- [Air Pollutants results in increased abundance of Particulate Matter] which results in increased expression of GATA3-AS1 mRNA (PMID 37586242)
- [Air Pollutants results in increased abundance of Ozone] which affects the expression of GATAD2A mRNA (PMID 35430440)
- [Air Pollutants results in increased abundance of [Acrolein co-treated with methacrylaldehyde co-treated with alpha-pinene co-treated with Ozone]] which results in increased oxidation of GATB mRNA (PMID 32699268)
- [Air Pollutants results in increased abundance of [Acrolein co-treated with methacrylaldehyde co-treated with alpha-pinene co-treated with Ozone]] which results in increased oxidation of GATD3 mRNA (PMID 32699268)
- [Smoke results in increased abundance of Air Pollutants] which results in decreased expression of GATM mRNA (PMID 38245732)
- [Smoke results in increased abundance of Air Pollutants] which results in decreased expression of GBA1 mRNA (PMID 38245732)
- [Air Pollutants results in increased abundance of [Acrolein co-treated with methacrylaldehyde co-treated with alpha-pinene co-treated with Ozone]] which results in decreased expression of GBA2 mRNA (PMID 32699268)
- [Air Pollutants results in increased abundance of [Acrolein co-treated with methacrylaldehyde co-treated with alpha-pinene co-treated with Ozone]] which results in increased oxidation of GBE1 mRNA (PMID 32699268)
- [Air Pollutants results in increased abundance of Particulate Matter] which results in decreased expression of GBE1 mRNA (PMID 37586242)
- [Air Pollutants results in increased abundance of Particulate Matter] which results in decreased expression of GBP1 mRNA (PMID 38156290)
- [Air Pollutants results in increased abundance of Particulate Matter] which results in decreased expression of GBP3 mRNA (PMID 37586242)
- [Smoke results in increased abundance of Air Pollutants] which results in decreased expression of GBP3 mRNA (PMID 38245732)
- [Air Pollutants results in increased abundance of Particulate Matter] which results in decreased expression of GBP4 mRNA (PMID 38156290)
- [Air Pollutants results in increased abundance of Particulate Matter] which results in increased expression of GBP5 mRNA (PMID 37586242)
- [Air Pollutants results in increased abundance of Particulate Matter] which results in increased expression of GBX2 mRNA (PMID 37586242)
- [Air Pollutants results in increased abundance of Particulate Matter] which results in decreased expression of GCA mRNA (PMID 37586242)
- [Smoke results in increased abundance of Air Pollutants] which results in decreased expression of GCA mRNA (PMID 38245732)
- [Air Pollutants results in increased abundance of Ozone] which affects the expression of GCAT mRNA (PMID 35430440)
- [Air Pollutants results in increased abundance of Particulate Matter analog] which results in increased expression of GCAWKR mRNA (PMID 38156290)
- [Air Pollutants results in increased abundance of Particulate Matter] which results in increased expression of GCAWKR mRNA (PMID 38156290)
- [Air Pollutants results in increased abundance of Ozone] which affects the expression of GCC1 mRNA (PMID 35430440)
- [Air Pollutants results in increased abundance of Particulate Matter analog] which results in increased expression of GCC1 mRNA (PMID 38156290)
- [Air Pollutants results in increased abundance of Particulate Matter] which results in increased expression of GCC1 mRNA (PMID 38156290)
- [Air Pollutants results in increased abundance of [Acrolein co-treated with methacrylaldehyde co-treated with alpha-pinene co-treated with Ozone]] which results in increased expression of GCC2 mRNA (PMID 32699268)
- [Air Pollutants results in increased abundance of Particulate Matter] which results in decreased expression of GCFC2 mRNA (PMID 37586242)
- [Air Pollutants results in increased abundance of Particulate Matter] which results in increased expression of GCFC2 mRNA (PMID 38156290)
- [Air Pollutants results in increased abundance of [Acrolein co-treated with methacrylaldehyde co-treated with alpha-pinene co-treated with Ozone]] which affects the expression of GCH1 mRNA (PMID 32699268)
- [Air Pollutants results in increased abundance of Particulate Matter analog] which results in increased expression of GCH1 mRNA (PMID 38156290)
- [Air Pollutants results in increased abundance of Particulate Matter] which results in decreased expression of GCH1 mRNA (PMID 37586242)
- [Air Pollutants results in increased abundance of Particulate Matter] which results in increased expression of GCH1 mRNA (PMID 38156290)
- [Smoke results in increased abundance of Air Pollutants] which results in decreased expression of GCH1 mRNA (PMID 38245732)
- [Air Pollutants results in increased abundance of [Acrolein co-treated with methacrylaldehyde co-treated with alpha-pinene co-treated with Ozone]] which results in increased oxidation of GCHFR mRNA (PMID 32699268)
- [Air Pollutants results in increased abundance of Particulate Matter analog] which results in decreased expression of GCHFR mRNA (PMID 38156290)
- [Air Pollutants results in increased abundance of Particulate Matter] which results in decreased expression of GCHFR mRNA (PMID 38156290)
- [Air Pollutants results in increased abundance of Particulate Matter analog] which results in increased expression of GCLC mRNA (PMID 38156290)
- [Air Pollutants results in increased abundance of Particulate Matter] which results in increased expression of GCLC mRNA (PMID 38156290)
- [[Coal results in increased abundance of Smoke] which results in increased abundance of Air Pollutants] which results in decreased expression of GCLC mRNA (PMID 26468118)
- [Air Pollutants results in increased abundance of Particulate Matter analog] which results in increased expression of GCLM mRNA (PMID 38156290)
- [Air Pollutants results in increased abundance of Particulate Matter] which results in decreased expression of GCLM mRNA (PMID 37586242)
- [Air Pollutants results in increased abundance of Particulate Matter] which results in increased expression of GCLM mRNA (PMID 30278417, 38156290)
- [Air Pollutants results in increased abundance of Particulate Matter] which results in decreased expression of GCNA mRNA (PMID 37586242)
- [Air Pollutants results in increased abundance of Particulate Matter] which results in increased expression of GCNT4 mRNA (PMID 37586242)
- [Air Pollutants results in increased abundance of Particulate Matter] which results in decreased expression of GCSAM mRNA (PMID 38156290)
- [Air Pollutants results in increased abundance of Particulate Matter] which results in decreased expression of GCSH mRNA (PMID 37586242)
- [Air Pollutants results in increased abundance of Particulate Matter] which results in increased expression of GDAP2 mRNA (PMID 38156290)
- [Air Pollutants results in increased abundance of [Acrolein co-treated with methacrylaldehyde co-treated with alpha-pinene co-treated with Ozone]] which results in increased oxidation of GDE1 mRNA (PMID 32699268)
- [Air Pollutants results in increased abundance of Particulate Matter] which results in decreased expression of GDF11 mRNA (PMID 38156290)
- [Air Pollutants results in increased abundance of Particulate Matter analog] which results in increased expression of GDF15 mRNA (PMID 38156290)
- [Air Pollutants results in increased abundance of Particulate Matter] which results in increased expression of GDF15 mRNA (PMID 38156290)
- [Air Pollutants results in increased abundance of Ozone] which affects the methylation of GDF2 gene (PMID 35835166)
- [Air Pollutants results in increased abundance of Particulate Matter] which results in decreased expression of GDF5 mRNA (PMID 37586242)
- [Air Pollutants results in increased abundance of [Acrolein co-treated with methacrylaldehyde co-treated with alpha-pinene co-treated with Ozone]] which results in increased oxidation of GDF6 mRNA (PMID 32699268)
- [Air Pollutants results in increased abundance of Particulate Matter analog] which results in decreased expression of GDF6 mRNA (PMID 38156290)
- [Air Pollutants results in increased abundance of Particulate Matter] which results in decreased expression of GDF6 mRNA (PMID 38156290)
- [Air Pollutants results in increased abundance of Particulate Matter] which results in decreased expression of GDF7 mRNA (PMID 38156290)
- [Air Pollutants results in increased abundance of Ozone] which affects the expression of GDI1 mRNA (PMID 35430440)
- [Air Pollutants results in increased abundance of [Acrolein co-treated with methacrylaldehyde co-treated with alpha-pinene co-treated with Ozone]] which results in increased oxidation of GDI2 mRNA (PMID 32699268)
- [Air Pollutants results in increased abundance of Ozone] which affects the expression of GDI2 mRNA (PMID 35430440)
- [Air Pollutants results in increased abundance of Ozone] which affects the expression of GDPD3 mRNA (PMID 35430440)
- [Air Pollutants results in increased abundance of Particulate Matter analog] which results in decreased expression of GDPD5 mRNA (PMID 38156290)
- [Air Pollutants results in increased abundance of Particulate Matter] which results in decreased expression of GDPD5 mRNA (PMID 38156290)
- [Air Pollutants results in increased abundance of Particulate Matter] which results in decreased expression of GEMIN2 mRNA (PMID 37586242)
- [Air Pollutants results in increased abundance of Sulfur Dioxide] which results in decreased expression of GEMIN4 mRNA (PMID 32248990)
- GEMIN4 gene SNP affects the susceptibility to Air Pollutants (PMID 26724585)
- [GEMIN4 gene SNP affects the susceptibility to [Air Pollutants results in increased abundance of Particulate Matter]] which affects the expression of MIR1-1 (PMID 24257509)
- [GEMIN4 gene SNP affects the susceptibility to [Air Pollutants results in increased abundance of Particulate Matter]] which affects the expression of MIR126 (PMID 24257509)
- [GEMIN4 gene SNP affects the susceptibility to [Air Pollutants results in increased abundance of Particulate Matter]] which affects the expression of MIR146A (PMID 24257509)
- [GEMIN4 gene SNP affects the susceptibility to [Air Pollutants results in increased abundance of Particulate Matter]] which affects the expression of MIR222 (PMID 24257509)
- [GEMIN4 gene SNP affects the susceptibility to [Air Pollutants results in increased abundance of Particulate Matter]] which affects the expression of MIR9-1 (PMID 24257509)
- [GEMIN4 gene SNP affects the susceptibility to [Air Pollutants results in increased abundance of Soot]] which affects the expression of MIR1-1 (PMID 24257509)
- [GEMIN4 gene SNP affects the susceptibility to [Air Pollutants results in increased abundance of Soot]] which affects the expression of MIR126 (PMID 24257509)
- [GEMIN4 gene SNP affects the susceptibility to [Air Pollutants results in increased abundance of Soot]] which affects the expression of MIR146A (PMID 24257509)
- [GEMIN4 gene SNP affects the susceptibility to [Air Pollutants results in increased abundance of Soot]] which affects the expression of MIR222 (PMID 24257509)
- [GEMIN4 gene SNP affects the susceptibility to [Air Pollutants results in increased abundance of Soot]] which affects the expression of MIR9-1 (PMID 24257509)
- GEMIN4 SNP affects the reaction [Air Pollutants affects the expression of ICAM1 protein] (PMID 21600003)
- GEMIN4 SNP affects the reaction [Air Pollutants affects the expression of VCAM1 protein] (PMID 21600003)
- [Air Pollutants results in increased abundance of Ozone] which affects the expression of GEMIN5 mRNA (PMID 35430440)
- [Air Pollutants results in increased abundance of Particulate Matter] which results in decreased expression of GEMIN5 mRNA (PMID 37586242)
- [Air Pollutants results in increased abundance of Particulate Matter] which results in decreased expression of GEMIN6 mRNA (PMID 37586242)
- [Air Pollutants results in increased abundance of Nitrogen Dioxide] which affects the methylation of GET1 gene (PMID 38723642)
- [Air Pollutants results in increased abundance of Particulate Matter] which affects the methylation of GET1 gene (PMID 38723642)
- [Air Pollutants results in increased abundance of Particulate Matter] which results in decreased expression of GET1 mRNA (PMID 37586242)
- [Air Pollutants results in increased abundance of [Acrolein co-treated with methacrylaldehyde co-treated with alpha-pinene co-treated with Ozone]] which results in increased oxidation of GET3 mRNA (PMID 32699268)
- [Air Pollutants results in increased abundance of Ozone] which affects the expression of GET4 mRNA (PMID 35430440)
- [Air Pollutants results in increased abundance of [Acrolein co-treated with methacrylaldehyde co-treated with alpha-pinene co-treated with Ozone]] which results in decreased expression of GFM1 mRNA (PMID 32699268)
- [Air Pollutants results in increased abundance of Ozone] which affects the expression of GFM1 mRNA (PMID 35430440)
- [Air Pollutants results in increased abundance of Particulate Matter] which results in decreased expression of GFM1 mRNA (PMID 37586242)
- [Air Pollutants results in increased abundance of Particulate Matter analog] which results in decreased expression of GFOD1 mRNA (PMID 38156290)
- [Air Pollutants results in increased abundance of Particulate Matter] which results in decreased expression of GFOD1 mRNA (PMID 38156290)
- [Air Pollutants results in increased abundance of Particulate Matter analog] which results in increased expression of GFPT1 mRNA (PMID 38156290)
- [Air Pollutants results in increased abundance of Particulate Matter] which results in increased expression of GFPT1 mRNA (PMID 38156290)
- [Air Pollutants results in increased abundance of [Acrolein co-treated with methacrylaldehyde co-treated with alpha-pinene co-treated with Ozone]] which results in increased oxidation of GFUS mRNA (PMID 32699268)
- [Smoke results in increased abundance of Air Pollutants] which results in increased expression of GFUS mRNA (PMID 38245732)
- [Air Pollutants results in increased abundance of Particulate Matter] which affects the methylation of and affects the expression of GGA1 mRNA (PMID 33212358)
- [Smoke results in increased abundance of Air Pollutants] which results in increased expression of GGA1 mRNA (PMID 38245732)
- [Air Pollutants results in increased abundance of [Acrolein co-treated with methacrylaldehyde co-treated with alpha-pinene co-treated with Ozone]] which results in increased expression of GGA3 mRNA (PMID 32699268)
- [Air Pollutants results in increased abundance of Particulate Matter] which results in increased expression of GGA3 mRNA (PMID 37586242)
- [Air Pollutants results in increased abundance of Particulate Matter] which results in increased expression of GGACT mRNA (PMID 38156290)
- [Air Pollutants results in increased abundance of Particulate Matter] which results in decreased expression of GGCT mRNA (PMID 37586242)
- [Air Pollutants results in increased abundance of Particulate Matter] which results in decreased expression of GGH mRNA (PMID 37586242)
- [Air Pollutants results in increased abundance of Particulate Matter] which results in decreased expression of GGPS1 mRNA (PMID 37586242)
- [Air Pollutants results in increased abundance of [Acrolein co-treated with methacrylaldehyde co-treated with alpha-pinene co-treated with Ozone]] which results in increased expression of GGT5 mRNA (PMID 32699268)
- [Air Pollutants results in increased abundance of Particulate Matter analog] which results in decreased expression of GGT5 mRNA (PMID 38156290)
- [Air Pollutants results in increased abundance of Particulate Matter] which results in decreased expression of GGT5 mRNA (PMID 38156290)
- [Air Pollutants results in increased abundance of Nitrogen Dioxide] which affects the methylation of GGT6 gene (PMID 38723642)
- [Air Pollutants results in increased abundance of Particulate Matter analog] which results in decreased expression of GGT6 mRNA (PMID 38156290)
- [Air Pollutants results in increased abundance of Particulate Matter] which affects the methylation of GGT6 gene (PMID 38723642)
- [Air Pollutants results in increased abundance of Particulate Matter] which results in decreased expression of GGT6 mRNA (PMID 38156290)
- [Air Pollutants results in increased abundance of Particulate Matter] which results in increased expression of GGTLC1 mRNA (PMID 37586242)
- [Air Pollutants results in increased abundance of Ozone] which affects the expression of GHDC mRNA (PMID 35430440)
- [Air Pollutants results in increased abundance of Particulate Matter] which results in decreased expression of GHET1 mRNA (PMID 38200189)
- [Air Pollutants results in increased abundance of Ozone] which affects the expression of GHITM mRNA (PMID 35430440)
- [Air Pollutants results in increased abundance of Particulate Matter] which results in decreased expression of GHITM mRNA (PMID 37586242)
- [Air Pollutants results in increased abundance of Ozone] which affects the expression of GIGYF1 mRNA (PMID 35430440)
- [Air Pollutants results in increased abundance of Particulate Matter] which results in increased expression of GIGYF1 mRNA (PMID 37586242)
- [Air Pollutants results in increased abundance of [Acrolein co-treated with methacrylaldehyde co-treated with alpha-pinene co-treated with Ozone]] which results in decreased expression of and results in increased oxidation of GIGYF2 mRNA (PMID 32699268)
- [Smoke results in increased abundance of Air Pollutants] which results in increased expression of GIHCG mRNA (PMID 38245732)
- [Air Pollutants results in increased abundance of Ozone] which affects the expression of GIMAP1 mRNA (PMID 35430440)
- [Air Pollutants results in increased abundance of Ozone] which affects the expression of GIMAP2 mRNA (PMID 35430440)
- [Air Pollutants results in increased abundance of Ozone] which affects the expression of GIMAP5 mRNA (PMID 35430440)
- [Air Pollutants results in increased abundance of Particulate Matter] which results in decreased expression of GIN1 mRNA (PMID 37586242)
- [Smoke results in increased abundance of Air Pollutants] which results in decreased expression of GIN1 mRNA (PMID 38245732)
- [Air Pollutants results in increased abundance of Particulate Matter] which results in decreased expression of GINM1 mRNA (PMID 37586242)
- [Smoke results in increased abundance of Air Pollutants] which results in decreased expression of GINM1 mRNA (PMID 38245732)
- [Air Pollutants results in increased abundance of Particulate Matter] which results in decreased expression of GINS1 mRNA (PMID 37586242)
- [Smoke results in increased abundance of Air Pollutants] which results in decreased expression of GINS1 mRNA (PMID 38245732)
- [Air Pollutants results in increased abundance of Particulate Matter] which results in decreased expression of GINS3 mRNA (PMID 37586242)
- [Air Pollutants results in increased abundance of Particulate Matter] which results in decreased expression of GIPC1 mRNA (PMID 38156290)
- [Air Pollutants results in increased abundance of Particulate Matter] which results in increased expression of GIPC1 mRNA (PMID 37586242)
- [Smoke results in increased abundance of Air Pollutants] which results in increased expression of GIT2 mRNA (PMID 38245732)
- Acetylcysteine inhibits the reaction [[Air Pollutants results in increased abundance of Particulate Matter] which results in increased expression of GJA1 protein] (PMID 37692924)
- [Air Pollutants results in increased abundance of Particulate Matter analog] which results in decreased expression of GJA1 mRNA (PMID 38156290)
- [Air Pollutants results in increased abundance of Particulate Matter] which results in decreased expression of GJA1 mRNA (PMID 37586242, 38156290)
- [Air Pollutants results in increased abundance of Particulate Matter] which results in increased expression of GJA1 mRNA (PMID 37692924)
- [Air Pollutants results in increased abundance of Particulate Matter] which results in increased expression of GJA1 protein (PMID 37692924)
- [Air Pollutants results in increased abundance of Particulate Matter] which results in increased expression of GJA8 mRNA (PMID 37586242)
- [Air Pollutants results in increased abundance of Particulate Matter] which results in increased expression of GJB2 mRNA (PMID 38156290)
- [Air Pollutants results in increased abundance of Particulate Matter] which results in decreased expression of GJB5 mRNA (PMID 38156290)
- [Air Pollutants results in increased abundance of Particulate Matter] which results in decreased expression of GJC2 mRNA (PMID 32487172)
- [Air Pollutants results in increased abundance of Particulate Matter] which results in increased expression of GK mRNA (PMID 38156290)
- [Air Pollutants results in increased abundance of Particulate Matter] which results in decreased expression of GLA mRNA (PMID 37586242)
- [Smoke results in increased abundance of Air Pollutants] which results in increased expression of GLB1L2 mRNA (PMID 38245732)
- [Air Pollutants results in increased abundance of Particulate Matter analog] which results in decreased expression of GLCCI1 mRNA (PMID 38156290)
- [Air Pollutants results in increased abundance of Particulate Matter] which results in decreased expression of GLCE mRNA (PMID 37586242)
- [Air Pollutants results in increased abundance of [Acrolein co-treated with methacrylaldehyde co-treated with alpha-pinene co-treated with Ozone]] which results in increased oxidation of GLDC mRNA (PMID 32699268)
- [Air Pollutants results in increased abundance of Particulate Matter analog] which results in decreased expression of GLDC mRNA (PMID 38156290)
- [Air Pollutants results in increased abundance of Particulate Matter] which results in decreased expression of GLDC mRNA (PMID 38156290)
- [Air Pollutants results in increased abundance of Particulate Matter] which results in increased expression of GLDN mRNA (PMID 32487172)
- [Air Pollutants results in increased abundance of [Acrolein co-treated with methacrylaldehyde co-treated with alpha-pinene co-treated with Ozone]] which results in increased oxidation of GLE1 mRNA (PMID 32699268)
- [Air Pollutants results in increased abundance of [Acrolein co-treated with methacrylaldehyde co-treated with alpha-pinene co-treated with Ozone]] which results in decreased expression of GLG1 mRNA (PMID 32699268)
- [Air Pollutants results in increased abundance of Ozone] which affects the expression of GLG1 mRNA (PMID 35430440)
- [Air Pollutants results in increased abundance of Particulate Matter] which results in decreased expression of GLI1 mRNA (PMID 38156290)
- [Air Pollutants results in increased abundance of Particulate Matter] which results in decreased expression of GLI2 mRNA (PMID 38156290)
- [Air Pollutants results in increased abundance of Particulate Matter] which results in decreased expression of GLIPR1 mRNA (PMID 37586242)
- [Air Pollutants results in increased abundance of Particulate Matter analog] which results in decreased expression of GLIS2 mRNA (PMID 38156290)
- [Air Pollutants results in increased abundance of Particulate Matter] which results in decreased expression of GLIS2 mRNA (PMID 37586242, 38156290)
- [Air Pollutants results in increased abundance of Particulate Matter] which results in decreased expression of GLIS3 mRNA (PMID 37586242)
- [Air Pollutants results in increased abundance of Particulate Matter] which results in decreased expression of GLMN mRNA (PMID 37586242)
- [Air Pollutants results in increased abundance of Particulate Matter] which results in decreased expression of GLRB mRNA (PMID 37586242)
